Pathway figure: Diverse mechanistic pathways of metformin
Paper: Cancer biology in diabetes. Shi Sen, et al. J Diabetes Investig. 2014 May 4;5(3):251-264. PMC4020326, Figure 1

Caption: Diverse mechanistic pathways of metformin. Metformin reduces adenosine triphosphate (ATP) production, increasing the cellular adenosine monophosphate (AMP)‐to‐ATP ratio, which leads to the activation of the liver kinase B1 (LKB1)–AMP activated protein kinase (AMPK) signaling pathway. Subsequently, LKB1 activates AMPK. AMPK inhibits mammalian target of rapamycin complex 1 (mTORC1) directly and the mTOR‐inhibitor through tuberous sclerosis complex (TSC)1/2 activation. Such mTORC1‐inhibition results in the inhibition of several carcinogenic molecules, such as ribosomal protein S6 kinase (S6K) and hypoxia‐inducible factor‐1α (HIF‐1α). Several growth factors induce protein‐kinase B (PKB)/Akt activation and counteract with AMPK‐mediated TSC1/2 activation. Alternatively, metformin inhibits Rag‐guanosine triphosphatase (GTPase), which activates mTORC1.
